Top scored pathway map affected by BaP "Apoptosis and survival_Endoplasmic reticulum stress response"
Conservation and divergence of chemical defense system in the tunicate Oikopleura dioica revealed by genome wide response to two xenobiotics. Fekadu Yadetie, et al. BMC Genomics. 2012;13:55-55. PMC3292500, F3

The top scored pathway map affected by BaP "Apoptosis and survival_Endoplasmic reticulum stress response". Mouse homologs of genes differentially regulated by BaP in Oikopleura are indicated on the pathway map by thermometer like symbols (encircled for clarity). See Additional file for detailed figure legend.

Candidate Homo sapiens genes, from OCR of the figure and alias matching: ATF6, BAX, 100187907, EIF2S1, ATF4, BID
